# 4-Iodo-2,5-dimethoxyphenethylamine
KEGG compound C22776
Also called: 2C-I; 2-(4-Iodo-2,5-dimethoxyphenyl)ethanamine

Properties
- Formula: C10H14INO2
- Exact mass: 307.0069
- Mol weight: 307.13

Classification
- Narcotics and psychotropics in Japan [br08308.html] > Narcotics by Cabinet Order Article 1 (163 substances)

Cross-references
- CAS: 69587-11-7
- PubChem: 497620131
